Reaction: sn-glycerol-1-phosphate:NADP 2-oxidoreductase
KEGG reaction R05680

## Equation
sn-Glycerol 1-phosphate + NADP+ <=> Glycerone phosphate + NADPH + H+

## Compounds
  NADPH (C00005, C21H30N7O17P3)
  NADP+ (C00006, C21H29N7O17P3)
  H+ (C00080, H)
  Glycerone phosphate (C00111, C3H7O6P)
  sn-Glycerol 1-phosphate (C00623, C3H9O6P)

## Substrate-product pairs
  NADPH / NADP+ (RC00001)
  Glycerone phosphate / sn-Glycerol 1-phosphate (RC00029)

## Pathways
  Glycerophospholipid metabolism (map00564)
  Biosynthesis of secondary metabolites (map01110)

## Enzymes
  sn-glycerol-1-phosphate dehydrogenase (EC 1.1.1.261)

## Orthologs
  glycerol-1-phosphate dehydrogenase [NAD(P)+] (araM, egsA, K00096)

## Comment
  see NADH (R05679)

## Cross-references
  RHEA: 21419
